Drug: Remacemide hydrochloride (USAN)
KEGG drug D05714

[Properties]
* Formula: C17H20N2O. HCl
* Exact mass: 304.1342
* Mol weight: 304.81

[Efficacy]
* Anticonvulsant, Neuroprotectant, NMDA receptor antagonist

[Pathways of the targets]
* Calcium signaling pathway (hsa04020)
* Neuroactive ligand-receptor interaction (hsa04080)
* Glutamatergic synapse (hsa04724)

[Class]
* Neuropsychiatric agent
* DG01498  NMDA receptor antagonist

[Classification]
* Drug groups > Neuropsychiatric agent > DG01498  NMDA receptor antagonist
* Target-based classification of drugs > Ion channels > Ligand-gated ion channels > Glutamate (ionotropic), NMDA > GRIN (NMDAR)

[Cross-references]
* CAS: 111686-79-4
* PubChem: 47207375
* LigandBox: D05714
* J-GLOBAL: J523.294E
